Pathway figure: Deregulation of CREB Signaling Pathway Induced by Chronic Hyperglycemia Downregulates NeuroD Transcription
Paper: Deregulation of CREB Signaling Pathway Induced by Chronic Hyperglycemia Downregulates NeuroD Transcription. In-Su Cho, et al. PLoS One. 2012;7(4):e34860. PMC3318007, F8

Caption: In normoglycemia, PP2A keeps the level of CREB below the physiological threshold and transient activation of CREB in response to glucose and incretin is not sufficient to induce persistent expression of ICER. In chronic hyperglycemia, CREB is constantly activated due to the decreased PP2A level. Upon glucose stimulation or hormonal cues, CREB is further activated for an extended period of time, leading to prolonged ICER induction. Consequently, excessively produced ICER proteins repress the NeuroD expression and the NeuroD's target genes including insulin, SUR1, and components of the exocytotic machinery. The hyperglycemic condition is progressively aggravated through this vicious negative cycle of insulin depletion, and ultimately progressed to β-cell failure. (a) Inada et al., 1999 ; Abderrahmani et al., 2006 ; (b) Naya et al., 1995 ; (c) Kim et al., 2002 ; (d) Ishizuka et al., 2007 , Gu et al., 2010 ; (e) Sassone-Corsi, 1998 ; and (f) this study. The active pathways in chronic hyperglycemia are presented as solid (—) lines, while the defective pathway as dashed (----) lines. Arrows indicate stimulatory effects, while blunt ends inhibitory effects.
